Engineered Ganoderma‐derived extracellular vesicle synthesis and its application in the treatment of WD with reproductive dysfunction
PMC12520522

Candidate Homo sapiens genes, from OCR of the figure and alias matching: MICE, NLRP3, GSDMD
